Clavulanic acid biosynthesis

8 reactions in ModelSEED biochemistry, ordered through shared intermediates.

1. R05465 (rxn03762): L-Arginine + Glyceraldehyde3-phosphate => Phosphate + H+ + L-N2-(2-Carboxyethyl)arginine. EC 2.5.1.66
2. L-N2-(2-carboxyethyl)arginine cyclo-ligase (AMP-forming) (rxn03764): ATP + L-N2-(2-Carboxyethyl)arginine => PPi + AMP + H+ + Deoxyamidinoproclavaminate. EC 6.3.3.4
3. deoxyamidinoproclavaminate,2-oxoglutarate:oxygen oxidoreductase (3-hydroxylating) (rxn03763): O2 + 2-Oxoglutarate + Deoxyamidinoproclavaminate => CO2 + Succinate + Amidinoproclavaminate. EC 1.14.11.21
4. amidinoproclavaminate amidinohydrolase (rxn03658): H2O + Amidinoproclavaminate => Urea + Proclavaminate. EC 3.5.3.22
5. proclavaminate,2-oxoglutarate:oxygen oxidoreductase (cyclyzing) (rxn03765): O2 + 2-Oxoglutarate + Proclavaminate => H2O + CO2 + Succinate + Dihydroclavaminate. EC 1.14.11.21
6. dihydroclavaminate,2-oxoglutarate:oxygen oxidoreductase (desaturating) (rxn03766): O2 + 2-Oxoglutarate + Dihydroclavaminate => H2O + CO2 + Succinate + Clavaminate. EC 1.14.11.21
7. R05470 (rxn03767): Clavaminate => Clavulanate-9-aldehyde
8. clavulanate:NADP+ oxidoreductase (rxn14321): NADPH + H+ + Clavulanate-9-aldehyde <=> NADP + Clavulanate. dG'0 -6.9 +/- 0.3 kcal/mol (eQuilibrator)

Contained in: Biosynthesis of secondary metabolites